# MntR regulon

Organism: Corynebacterium glutamicum ATCC 13032
Source: RegPrecise 3
Regulator type: Transcription factor
Regulation mode: repressor
Size: 1 genes in 1 operons
Method: comparative genomics reconstruction; positions are relative to the first gene's start codon

Regulated operons:
- mntT. Site: CTGTTCAATGCGTTGAACAT at -34 (score 6.3). Genes: mntT (cg1623): Predicted manganese transporter.

Biological process: Manganese homeostasis
Effector: Manganese ion, (Mn2+)
Regulator family: DtxR
Regulator locus tag: cg0741
Regulog: MntR - Corynebacteriaceae
